Candidate Homo sapiens genes, from OCR of the figure and alias matching: MGP

Caption: Regulators of endodermis and exodermis differentiation trajectories leading to lignin and suberin deposition into the cell wall. Exodermal suberin lamella (SL) is deposited into the cell walls in response to abscisic acid (ABA) in many species, and in tomato and chickpea, this has been shown to be regulated via homologs of suberin clade MYBs such as MYB92 and MYB41 (Cantó‐Pastor et al., 2024; Jo et al., 2025b). In tomato, SlSCZ and SlEXO restrict the deposition of lignin polar cap into the outermost cortex layer (exodermis) while inhibiting it in the inner cortex. SlSCZ and SlEXO also play a role in inhibiting suberin deposition in the inner cortex (Manzano et al., 2025). Endodermis in Arabidopsis is specified by the movement of SHR TF from the stele into the first cortex layer, where it activates and interacts with SCR TF. Note: SCR is redundant with BIRD family TFs (MAGPIE, MGP; JACKDAW, JKD; BALD‐IBIS, BIB; BLUEJAY, BLJ) who also help sequester SHR into the endodermis (Long et al., 2015). SHR–SCR pair activates MYB36, which is the master regulator of the Casparian strip development. Here, lignin gets deposited in an accurately specified anticlinal position, dividing the apoplast into vascular‐facing and soil‐facing (positioning mechanism not shown). Later in the developmental trajectory of endodermis, the cell walls also become suberized. This is a highly plastic and reversible trajectory as a multitude of environmental signals feed into it via auxin and ethylene. Master regulators of the suberin biosynthesis and deposition pathway are MYBs from the suberin clades (MYB41, 53, 92, 93, and others) who act redundantly. CIF, CASPARIAN STRIP INTEGRITY FACTOR; CS, Casparian strip; EXO, exodermis; ENDO, endodermis PERI, pericycle; PLC, Polar Lignin Cap; SCR, SCARECROW; SHR, SHORTROOT; SL, suberin lamella
Paper: Coordination of cortex modifications in time, space, and under stress. Dorota Kawa, et al. New Phytol. 2025 Sep 19;248(4). PMC12529023, F3
Pathway figure: Regulators of endodermis and exodermis differentiation trajectories leading to lignin and suberin deposition into the cell wall
